MNXR184676: reaction in the MetaNetX namespace

Reaction: tellurite (MNXM1094276) + a reduced two electron carrier (MNXM36) = CPD-16009 (MNXM1101113) + Acceptor (MNXM8975)
Not balanced or not checked.
Compounds:
- tellurite (MNXM1094276; chebi:30477), O3Te, charge -2, SMILES O=[Te]([O-])[O-]
- a reduced two electron carrier (MNXM36; metacycM:Donor-H2), H4*, charge 0, SMILES [H][*]([H])([H])[H]
- CPD-16009 (MNXM1101113; seedM:cpd36900)
- Acceptor (MNXM8975; keggC:C00028)
EC numbers: 1.97.1.-

The same reaction in each source database:
- ModelSEED rxn42566: TeO2 + Donor-H2 = Acceptor + CPD-16009
